4-hydroxyphenylpyruvate:oxygen oxidoreductase (hydroxylating,decarboxylating)
KEGG reaction R02521

## Equation
3-(4-Hydroxyphenyl)pyruvate + Oxygen <=> Homogentisate + CO2

## Compounds
- Oxygen (C00007, O2)
- CO2 (C00011, CO2)
- Homogentisate (C00544, C8H8O4)
- 3-(4-Hydroxyphenyl)pyruvate (C01179, C9H8O4)

## Substrate-product pairs
- Homogentisate / 3-(4-Hydroxyphenyl)pyruvate (RC00738)

## Pathways
- Ubiquinone and other terpenoid-quinone biosynthesis (map00130)
- Tyrosine metabolism (map00350)
- Metabolic pathways (map01100)
- Biosynthesis of cofactors (map01240)

## Modules
- Tyrosine degradation, tyrosine => homogentisate (M00044)

## Enzymes
- 1.99.2.1 Transferred to (EC 1.13.11.27)

## Orthologs
- 4-hydroxyphenylpyruvate dioxygenase (HPD, hppD, K00457): human HPD; Arabidopsis PDS1

## Comment
- multi-step reaction

## Cross-references
- RHEA: 16192
